glutathione-disulfide reductase
EC 1.8.1.7
Class: Oxidoreductases > Acting on a sulfur group of donors > With NAD+ or NADP+ as acceptor
Systematic name: glutathione:NADP+ oxidoreductase
Also called: glutathione reductase; glutathione reductase (NADPH); NADPH-glutathione reductase; GSH reductase; GSSG reductase; NADPH-GSSG reductase; glutathione S-reductase; NADPH:oxidized-glutathione oxidoreductase

Reaction:
* 2 glutathione + NADP+ = glutathione disulfide + NADPH + H+

Reactions in KEGG:
* 2 Glutathione + NAD+ <=> Glutathione disulfide + NADH + H+ (R00094)
* 2 Glutathione + NADP+ <=> Glutathione disulfide + NADPH + H+ (R00115)

Substrates:
* glutathione; NADP+

Products:
* glutathione disulfide; NADPH; H+

Pathways:
* Glutathione metabolism (map00480)
* Metabolic pathways (map01100)

Comment:
* A dimeric flavoprotein (FAD); activity is dependent on a redox-active disulfide in each of the active centres.

Orthologs:
* glutathione reductase (NADPH) (GSR, gor, K00383): human GSR; budding yeast GLR1; Arabidopsis GR1, GR; E. coli gor

History:
* EC 1.8.1.7 created 1961 as EC 1.6.4.2, modified 1989, transferred 2002 to EC 1.8.1.7

References:
* Pai et al. Structural studies on crystalline glutathione reductase from human erythrocytes. In: Singer, T.P. and Ondarza, R.N. (Eds.), Mechanisms of Oxidizing Enzymes, Mechanisms of Oxidizing Enzymes, New York, 1978, p. 17-22.
* Pigiet VP and Conley RR. Purification of thioredoxin, thioredoxin reductase, and glutathione reductase by affinity chromatography. J Biol Chem 252:6367-72 (1977) PMID:330529
* RACKER E. Glutathione reductase from bakers' yeast and beef liver. J Biol Chem 217:855-65 (1955) PMID:13271446
* VAN HEYNINGEN R and PIRIE A. Reduction of glutathione coupled with oxidative decarboxylation of malate in cattle lens. Biochem J 53:436-44 (1953) PMID:13032091
* Worthington DJ and Rosemeyer MA. Glutathione reductase from human erythrocytes. Catalytic properties and aggregation. Eur J Biochem 67:231-8 (1976) PMID:9277
* Bohme CC et al. Kinetic characterization of glutathione reductase from the malarial parasite Plasmodium falciparum. Comparison with the human enzyme. J Biol Chem 275:37317-23 (2000) PMID:10969088
* Libreros-Minotta CA et al. Purification and characterization of glutathione reductase from Rhodospirillum rubrum. Arch Biochem Biophys 298:247-53 (1992) PMID:1524433
